Text mining of the figure suggests these Homo sapiens genes: TOLLIP, SPN, IRF3, NLRC5, CUL2, CCND1, STAT3, SIN3A, FABP4, CD4

Caption: Functions of NLRC5-dependent domains. uCARD of NLRC5 possesses intrinsic transcriptional activity that enhances MHC I and II transcriptional activation, increasing antigen-presenting capacity of cells. This enables CD8 + and CD4 + T cells to recognise and eliminate aberrant cells. In addition, uCARD recruits E3 ligase CUL2, which catalyses K48-linked polyubiquitination of DENV NS3, which is recognised by TOLLIP receptor and undergoes autophagic degradation to inhibit viral infection. The NACHT structural domain of NLRC5 binds to LBD of PPARγ and promotes PPARγ activity. PPARγ is, in turn, recruited to promoter of NLRC5 to drive transcription of NLRC5. The NLRC5–PPARγ positive feedback regulates expression of downstream genes, including PCNA, cyclin D1, α-SMA, myosin, and calponin, which ultimately inhibits VSMC proliferation, migration, and dedifferentiation and suppresses neointimal formation. In addition, NLRC5 is involved in regulating its target, FABP4, through interaction of NACHT and PPARγ. Sin3A can coregulate and bind to uCARD, contributing to synergistic transcriptional regulation of FABP4 by NACHT and PPARγ, promoting adipogenesis. NLRC5 interacts with IKKα/β to form large complex IKKα/β/NLRC5. The binding depends on LRR domain of NLRC5 and KD amino-terminal structural domain of IKKβ. The LRR domain of NLRC5 inhibits activation of NF-κB by blocking phosphorylation of IKK complex. NLRC5 regulates type I IFN signalling pathway in non-LRR domain-independent manner. uCARD specifically binds to RIG-I and MDA5 to regulate phosphorylation of IRF3, modulating type I IFN response and further regulating anti-influenza virus activity. Additionally, interaction between STAT3 and NLRC5 enhances transcription of Ang2 and cell cycle protein D1 (CCND1), which are involved in angiogenesis, a process that requires structural integrity of uCARD and NACHT. NLRC5 binds to components of RFX factor complex assembled on W/S-X-Y motif in form of MHC enhancers, inducing MHC I gene expression. This process requires all three domains of NLRC5 to come together
Paper: New insights into the structure domain and function of NLR family CARD domain containing 5. Haiqing Zhu, et al. Cell Commun Signal. 2025;23(NA). PMC11755879, F2
Pathway figure: Functions of NLRC5-dependent domains
